Metabolomic Profiling of Hormone-Dependent Cancers: A Bird’s Eye View
Metabolomic Profiling of Hormone-Dependent Cancers: A Bird’s Eye View. Stacy M. Lloyd, et al. Trends Endocrinol Metab. ;26(9):477-485. PMC4560106, Figure 1

Major changes in the development of hormone-dependent prostate cancer relative to normal prostate tissue include decreased levels of zinc (Zn2+), enabling the utilization of citrate through the mitochondrial tricarboxylic acid (TCA) cycle, and decreased accumulation polyamines. Upon acquiring castration resistance, the prostate metabolic profile exhibits elevated levels of lipids, cholesterol and sterols. Furthermore, the level of sarcosine, a derivative of glycine, has been reported to accumulate in both hormone-dependent and castration resistant prostate cancers. Red indicates significant increase in either metabolite or enzymatic pathway activity.
